Automatic matches of the figure's words to Homo sapiens gene names (unchecked): BAX, PARP1, PARP2, PARP3, TIPARP, PARP6, PARP8, PARP10, PARP15, PARP4, TNKS, PARP14, PARP16, PARP11, PARP12, TNKS2, PARP9

Caption: Proposed mechanisms for ARE-induced apoptosis.
Paper: Arenobufagin Promoted Oxidative Stress-Associated Mitochondrial Pathway Apoptosis in A549 Non-Small-Cell Lung Cancer Cell Line. Jun Kan, et al. Evid Based Complement Alternat Med. 2020;2020:8909171. PMC7195657, Figure 7
Pathway figure: Proposed mechanisms for ARE-induced apoptosis
